Relations of Homo sapiens PSMA7 in Comparative Toxicogenomics Database, through Pathway Commons

PSMA7 is affected by (-)-epigallocatechin 3-gallate [PMID 31195006]; Arsenic Trioxide [PMID 29633893]; Bisphenol B [PMID 34186270]; N-benzyloxycarbonyl-L-leucyl-L-leucyl-L-leucinal [PMID 31806706]; Resveratrol [PMID 23557933]; acrolein [PMID 32699268]; acrylamide [PMID 32763439]; aflatoxin B1 [PMID 27153756]; all-trans-retinoic acid [PMID 17218384]; alpha-pinene [PMID 32699268]; atrazine [PMID 22378314]; bisphenol A [PMID 29275510, 33296240, 34186270]; bisphenol F [PMID 34186270]; cyclosporin A [PMID 20106945]; disodium selenite [PMID 18175754]; doxorubicin [PMID 17346995, 29803840]; isotretinoin [PMID 20436886]; ivermectin [PMID 32959892]; ozone [PMID 32699268, 35430440]; ribonucleotide; sodium arsenite [PMID 34032870]; tanespimycin [PMID 31370342]; volatile organic compound [PMID 32699268].